Possible Homo sapiens genes, matched automatically to the figure's text: FGFR4, NF1, PTEN, STAT3, CDK2, CDK4

Caption: Pathways affected by mutations. DNA-based analysis from solid tumors revealed multiple somatic mutations in the PI3K–Akt signaling pathway (PIK3CA, PIK3R1, PTEN, MTOR) across all samples. Other mutations were detected in both solid and liquid samples, affecting RAS–RAF, cell cycle, and other critical pathways regulating apoptosis and cell proliferation. Germline variant FGFR4 p.G388R was detected. It creates an additional binding site for STAT3 at the cell membrane so it can be phosphorylated without upstream signals from preclinical studies. If the above conclusion holds true in this patient, the activated STAT3 might have established a resistance mechanism for treatment targeting the PI3K-mTOR pathway.
Paper: Case report: 16-yr life history and genomic evolution of an ER+ HER2− breast cancer. Bing Xu, et al. Cold Spring Harb Mol Case Stud. 2020 Dec;6(6):a005629. PMC7784492, F3
Pathway figure: Pathways affected by mutations
